Reaction: dATP + RNA <-> Diphosphate + RNA (SABIO-RK)

SARS-CoV-2: RNA-directed RNA polymerase (EC 2.7.7.48), rep (P0DTD1). Source: Remdesivir is a direct-acting antiviral that inhibits RNA-dependent RNA polymerase from severe acute respiratory syndrome coronavirus 2 with high potency (PMID 32284326).
  RNA + dATP => Diphosphate + RNA; rate law Michaelis-Menten; recombinant; pH 8, 30 °C; concentration(unknown compound) 1e-07 M, Km(dATP) 2.7e-05 ± 2.41e-06 M, Vmax/Km(dATP) 0.02 ± 0.04, Vmax 0.63 ± 0.021, concentration(dATP) 0 to 0.0001 M